Compound: Jacobine
KEGG compound C10339

Properties:
* Formula: C18H25NO6
* Exact mass: 351.1682
* Mol weight: 351.39

Classification:
* Phytochemical compounds > Alkaloids > Alkaloids derived from ornithine > Pyrrolizidine alkaloids

Cross-references:
* CAS: 6870-67-3
* PubChem: 12525
* ChEBI: 6080
* KNApSAcK: C00002096
* J-GLOBAL: J9.259B
